Kinetic measurements of one enzymatic reaction
Saccharomyces cerevisiae: glucose-6-phosphate isomerase (EC 5.3.1.9), PGI1 (P12709). Source: The deoxyfluoro-D-glucopyranose 6-phosphates and their effect on yeast glucose phosphate isomerase (PMID 4269121).
  forward direction; rate law Michaelis-Menten; pH 8.9, 30 °C; concentration(3-Deoxy-3-fluoro-D-glucose 6-phosphate) 0 to 0.00025 M, specific enz. activity 1.667e-06 to 1.667e-05 katal l^-1, Km(3-Deoxy-3-fluoro-D-glucose 6-phosphate) 0.0063 ± 0.0013 M

Reaction: 3-Deoxy-3-fluoro-D-glucose 6-phosphate <-> 3-Deoxy-3-fluoro-D-fructose 6-phosphate (SABIO-RK)